Category: Intraventricular Meningioma
Organism: Homo sapiens
Source: DisGeNet, disease

Members (12):
AKT1, ALAD, BAP1, CST3, CSTB, CTSL, HES1, MLLT10, NF2, PGR, PTEN, SMO